A lipid-related gene of Danio rerio (LIPID MAPS Proteome Database).

GO function: hydrolase activity (IEA)
Domains: Alpha/Beta hydrolase fold; Phospholipase/carboxylesterase/thioesterase

This is lypla1, lysophospholipase I (Danio rerio).